A drug

Properties
* Formula: C25H32N4O7S
* Exact mass: 532.1992
* Mol weight: 532.61

Efficacy
* Antineoplastic, Proteasome inhibitor

Targets
* PSMB5

Class
* Antineoplastic
* DG03134  Proteasome inhibitor

This drug is Oprozomib (USAN/INN).
KEGG drug D10318

Classification
* Drug groups > Antineoplastic > DG03134  Proteasome inhibitor
* Target-based classification of drugs > Peptidases and inhibitors > Threonine peptidases > Proteasome family > PSMB5

Cross-references
* CAS: 935888-69-0
* PubChem: 163312348
